sulprofos
Homo sapiens, Comparative Toxicogenomics Database, MeSH C011606

Sulprofos metabolite affects the activity of protein:
- TP53 (PMID 35435491)
